Relations of Homo sapiens 2'-deoxyguanosine 5'-monophosphate(2-) in Recon X, through Pathway Commons
The pairs below are inferred automatically from reactions and complexes. Any citations are for those, not for the pair itself.

2'-deoxyguanosine 5'-monophosphate(2-) is produced from 2'-deoxyguanosine [PMID 2539852, 2844225, 2845866, 8692979, 9804782, 11427893 and 2 more]; dADP(3-); dGDP(3-) [PMID 177353, 211390, 6248551, 8663313]; dGTP [PMID 15652174, 16752921, 17095758].
2'-deoxyguanosine 5'-monophosphate(2-) is used to produce 2'-deoxyguanosine [PMID 2157703, 2344353, 2848805, 10364222, 10681516, 10766785 and 5 more]; dADP(3-); dGDP(3-) [PMID 177353, 211390, 6248551, 8663313]; dGTP [PMID 15652174, 16752921, 17095758].
2'-deoxyguanosine 5'-monophosphate(2-) reacts with Diphosphate [PMID 15652174, 16752921, 17095758]; dATP(4-).